16 alpha-ethyl-21-hydroxy-19-nor-4-pregnene-3,20-dione
Ovis aries, Comparative Toxicogenomics Database, MeSH C020175

16 alpha-ethyl-21-hydroxy-19-nor-4-pregnene-3,20-dione binds to protein:
- PGR (PMID 16507850)
